# GPR171
Organism: Homo sapiens
Protein name: G protein-coupled receptor 171

Ligands in cell-cell communication lists:
PCSK1N (ProSAAS): listed by CellTalkDB, ConnectomeDB2025, HPMR (via LIANA), LIANA consensus; inferred from the human pair; PMID 31308196, 24043826